Angiotensin peptides are derived from the precursor protein angiotensinogen through several enzymatic conversion pathways
Anti-Inflammatory and Antitumor Effects of Hydroxytyrosol but Not Oleuropein on Experimental Glioma In Vivo. A Putative Role for the Renin-Angiotensin System. María Jesús Ramírez-Expósito, et al. Biomedicines. 2018 Mar;6(1):11. PMC5874668, F4

Angiotensin peptides are derived from the precursor protein angiotensinogen through several enzymatic conversion pathways. The decapeptide angiotensin I (AngI) is formed by renin acting upon the amino terminal of angiotensinogen. AngI serves as a substrate for angiotensin converting enzyme-1 (ACE-1), a zinc metalloprotease that hydrolyzes the carboxyl terminal dipeptide His-Leu to form the octapeptide angiotensin II (AngII). AngII is converted to the heptapeptide angiotensin III (AngIII) by aminopeptidase A (APA) and aspartyl aminopeptidase (ASAP), which cleaves the Asp residue at the N-terminal. Aminopeptidase N (APN) and/or aminopeptidase B (APB) cleaves Arg at the N-terminal of AngIII to form the hexapeptide angiotensin IV (AngIV). AngIV can be further converted to inactive peptide fragments and amino acid constituents. Angiotensins exert their actions through the different angiotensin receptor subtypes AT1, AT2 and AT4. The AT4 receptor has been proposed to be the insulin-regulated aminopeptidase (IRAP) or the hepatocyte growth factor (HGF)/c-Met receptor system. Other conversion steps are also shown. A separate pathway for the synthesis of AngIII, independent of AngII formation, is via the nonapeptide [des-Asp1]AngI, formed from AngI by ASAP. This nonapeptide is converted directly to AngIII via ACE-1. A third route involves the ACE-1 homolog ACE-2, which promotes AngII degradation to the heptapeptide Ang1-7. The effects of Ang1-7 are mediated through the Mas receptor. ASAP and APA inactivate Ang1-7, converting it into Ang2-7. Whereas AngII/AngIII promote a pro-inflammatory response through both AT1 and AT2 receptors, the ACE-2/Ang1-7/Mas cascade is involved in anti-inflammatory effects. The role of AngIV in inflammation remains unclear.

Text mining of the figure suggests these Homo sapiens genes: ACE2, ACE, AR, ATR, HGF
